Target: EVA1C
Organism: Homo sapiens
Identifier: P58658
Protein name: Protein eva-1 homolog C

Regulation collected from pathway and interaction resources:
- AR (Androgen receptor) regulates transcription of EVA1C [HTRIdb; PMID 20610535]

Intercellular roles and location: cell surface, transmembrane, transmembrane predicted